L-aspartate degradation III (anaerobic)

Organisms with evidence: Escherichia coli K-12, Escherichia coli str. K-12 substr. MG1655, Saccharomyces cerevisiae, Hominimerdicola alba 8, Arabidopsis thaliana, Neurospora crassa, Synechococcus elongatus PCC 7942 = FACHB-805, Homo sapiens, Solanum lycopersicum
Source: MetaCyc

Steps:
1. succinate + L-aspartate [out] <=> L-aspartate + succinate [out] (TRANS-RXN-106A)
   enzyme: succinate:L-aspartate antiport [Escherichia coli], encoded by dcuA (b4138)
   enzyme: L-aspartate:succinate antiporter [Escherichia coli], encoded by dcuB (b4123)
2. L-aspartate <=> ammonium + fumarate (EC 4.3.1.1; ASPARTASE-RXN)
   enzyme: aspartate ammonia-lyase [Escherichia coli], encoded by aspA (b4139); cofactors: Mg2+; activated by D-aspartate, L-aspartate, 2-methylaspartate; inhibited by S-2,3-dicarboxyaziridine, 2-amino-3-phosphonopropanoate (competitive), p-hydroxymercuribenzoate, diethylpyrocarbonate, O-phospho-D-serine (competitive), (R)-malate (competitive), 5,5'-dithio-bis-2-nitrobenzoate, diphosphate, citrate, EDTA, propan-1-ol; located in cytosol
3. ammonium + L-glutamate + ATP => H+ + L-glutamine + ADP + phosphate (EC 6.3.1.2; GLUTAMINESYN-RXN)
   enzyme: glutamine synthetase [Saccharomyces cerevisiae], encoded by GLN1 (YPR035W)
   enzyme: glutamine synthetase [Ruminococcus albus], encoded by gluN (Q4ZH57); cofactors: Mg2+
   enzyme: glutamine synthetase [Arabidopsis thaliana], encoded by GLN1;4 (At5g16570), GLN1;1, GLN1;2, GLN1;3
   enzyme: glutamine synthetase [Escherichia coli], encoded by glnA (b3870); cofactors: Mn2+; inhibited by D,L-cyclohexanephosphinothricin (competitive), L-histidine, L-phosphinothricin (competitive), L-serine, glycine, L-alanine (competitive), 2-amino-3-(phosphomethylphosphinyl)propanoate, D-glucosamine 6-phosphate, D,L- γ-hydroxyphosphinothricin (competitive), CTP, AMP, γ-methylphosphinothricin (competitive), L-methionine-D,L-sulphoximine (competitive), L-tryptophan, carbamoyl phosphate, D,L-α-methylphosphinothricin (competitive)
   enzyme: glutamine synthetase, gene not recorded
   enzyme: glutamine synthetase [Arabidopsis thaliana], encoded by GLN2 (At5g35630); located in chloroplast, mitochondrion
   enzyme: glutamine synthetase [Neurospora crassa], encoded by gln-1 (B11H7.090)
   enzyme: L-glutamine synthetase [Synechococcus elongatus], encoded by glnT (Q31KU3)
   enzyme: glutamine synthetase [Homo sapiens], encoded by GLUL (P15104); cofactors: Mg2+
   enzyme: cytosolic glutamine synthetase, gene not recorded
   enzyme: glutamine synthetase [Synechococcus elongatus], encoded by glnN (Q31RW8), glnA (O50210)
   enzyme: glutamine synthetase [Solanum lycopersicum], encoded by GS1
   enzyme: glutamine synthetase [Escherichia coli], encoded by glnA

Genes (16): dcuA, dcuB, aspA, GLN1, gluN, GLN1;4, glnA, GLN2, gln-1, glnT, GLUL, glnN, GLN1;1, GLN1;2, GLN1;3, GS1

Identifier: PWY-8294
Pathway class: L-aspartate Degradation
Linked pathways: fumarate -> NADH to fumarate electron transfer; L-glutamine -> ammonia assimilation cycle III
Expected taxonomic range: Bacteria
